Reaction: trans,trans-Farnesyl diphosphate <-> Diphosphate + Vetispiradiene (SABIO-RK)
Pathways: Biosynthesis of secondary metabolites; Sesquiterpenoid and triterpenoid biosynthesis; Ubiquinone and other terpenoid-quinone biosynthesis
KEGG Reaction: R06523